Protein complexes predicted from mass spectrometry experiments, hu.MAP 3.0, confidence level 6 of 6 (1 is the highest)
Organism: Homo sapiens

Complex 12441.1: CPNE3, CPNE2
Complex 12442.1: PRPH2, AQP2, GDI2, RAB9B
Complex 12443.1: MATN3, PBLD, ZRANB1
Complex 12444.1: HDGF, NUCKS1
Complex 12445.1: PSMD12, STKLD1, ABCC12, ABCC11
Complex 12446.1: KLRC3, IFNLR1, TMEM18, CHST5
Complex 12447.1: FGL2, SPATA2
Complex 12448.1: SULT1C4, ARHGAP4, TXNRD3
Complex 12449.1: LIG1, SPANXN5, DESI1, LACC1
Complex 12450.1: CD83, ATP7A, RADIL
Complex 12451.1: ANKLE2, ZGRF1, NUDT11, STAC
Complex 12452.1: GRAP2, BCR, USP8, GAB1, PTPN23, BAZ2B, GAB2, ZSCAN21
Complex 12453.1: CAPN8, CAPNS1, CAPN2, CAST, LIX1L
Complex 12454.1: CPT2, MCUR1, CCDC90B
Complex 12455.1: PRPH2, AQP2, CPNE9, RAB9B
Complex 12456.1: MTCL3, B3GNT7
Complex 12457.1: COX7A2L, OPLAH, UQCRQ, LAT, MT-CYB, MT-CO1, MT-CO3, COX6C, COX5B, COX6A1, UNG, COX4I1, COX7A2, ATP1B2, COX6B1, UQCRB, COX7C, COX5A, UQCRC2, UQCRC1, UQCRFS1, LYRM7, TMEM220, C1orf162, MBOAT7, CASD1, PTGES2, UQCR10, STOML2, GPR34, CPQ
Complex 12458.1: HOXC8, CTU2, ACBD6
Complex 12459.1: CHN1, PTGDS, CHN2, PARP14, EHBP1, RNF183
Complex 12460.1: EEF2K, FKBP6, OSBP, PDE4A, CDC37L1, OSBP2, OSBPL9
Complex 12461.1: CHAC2, ZNF577
Complex 12462.1: PRMT3, PDCD2, TAX1BP1, PDCD2L, ZNF277
Complex 12463.1: LILRA5, ZBTB44, CAMK1G, WRAP73
Complex 12464.1: E9PL57, TYW2, MDP1, ZNF556
Complex 12465.1: MAP1LC3B2, GABARAP, GABARAPL2, TBC1D25, GABARAPL1, ATG3, ATG4B
Complex 12466.1: TBCA, FAH, USP5, AGFG1, FKBP4, VAT1
Complex 12467.1: PLAAT3, OCLN, TMEM182, HBEGF
Complex 12468.1: GOLGA6L6, IGFALS, GOLGA6L2
Complex 12469.1: GAL, OPTC, MGAT4C
Complex 12470.1: RTTN, VSIR
Complex 12471.1: SLCO4C1, SLC45A1
Complex 12472.1: DACH2, DACH1
Complex 12473.1: STXBP3, STX4, PLPPR4, PLPPR1
Complex 12474.1: GNB3, GNGT1, CCDC146
Complex 12475.1: RNASEL, ST8SIA2, ST8SIA4
Complex 12476.1: WDPCP, HPS1, FUZ, CPLANE2, INTU
Complex 12477.1: CC2D1A, CAPN7
Complex 12478.1: GARRE1, TUT4, DUSP16, PLEKHG1, SMG5
Complex 12479.1: ASPHD2, MAMDC4, ADAM2
Complex 12480.1: JTB, SLC39A13, TMEM168
